OptFlux repository model iCyn731: UREA CYCLE
Organism: an organism that the file does not name
1 reaction and 2 genes.
The model file names no subsystems; reactions are grouped by the subsystem or pathway that their identifiers have in BiGG, VMH, KEGG or MetaCyc, so a group may be only a fragment of its pathway.

- NH3 + 2 ATP + H2CO3 -> H+ + 2 ADP + Phosphate + Carbamoylphosphate in the cytosol. carbamoyl-phosphate synthase (EC 6.3.5.5), encoded by Cyan7425_1672 and Cyan7425_1942.

Genes: Cyan7425_1672, Cyan7425_1942